MNXR151651: BC10_new

Reaction: 4 PMF (MNXM01) [side 1] + 2 H(+) (MNXM1) [side 2] + menaquinone-6 (MNXM727389) [side 2] + 2 Cytochrome c2 (MNXM731962) [side 2] = 4 PMF (MNXM01) [side 2] + 2 Cytochrome c3 (MNXM731953) [side 2] + menaquinol-6 (MNXM7517) [side 2]
Mass and charge balanced. Transport between compartments.
Compounds:
- PMF (MNXM01; mnx:PMF), H, charge 1, SMILES [H+]
- H(+) (MNXM1; mnx:PROTON), H, charge 1, SMILES [H+]
- menaquinone-6 (MNXM727389; metacycM:CPD-9724), C41H56O2, charge 0, SMILES CC(C)=CCC/C(C)=C/CC/C(C)=C/CC/C(C)=C/CC/C(C)=C/CC/C(C)=C/CC1=C(C)C(=O)C2=C(C=CC=C2)C1=O
- Cytochrome c2 (MNXM731962; seedM:cpd00110), C42H42FeN8O8S2*4, charge -2, SMILES [*]NC(=O)[C@H](CSC(C)C1=C(C)C2=N/C1=C\C1=C(C)C(CCC(=O)[O-])=C3/C=C4\N=C(/C=C5/C(C)=C(C(C)SC[C@H](NC([*])=O)C(=O)N[*])/C(=C/2)N5[Fe]N13)C(C)=C4CCC(=O)[O-])NC([*])=O
- Cytochrome c3 (MNXM731953; seedM:cpd00109), C42H42FeN8O8S2*4, charge -1, SMILES [*]NC(=O)[C@H](CSC(C)C1=C(C)C2=N/C1=C\C1=C(C)C(CCC(=O)[O-])=C3/C=C4\N=C(/C=C5/C(C)=C(C(C)SC[C@H](NC([*])=O)C(=O)N[*])/C(=C/2)N5[Fe+]N13)C(C)=C4CCC(=O)[O-])NC([*])=O
- menaquinol-6 (MNXM7517; chebi:84536), C41H58O2, charge 0, SMILES CC(C)=CCC/C(C)=C/CC/C(C)=C/CC/C(C)=C/CC/C(C)=C/CC/C(C)=C/CC1=C(C)C(O)=C2C=CC=CC2=C1O

The same reaction in each source database:
- ModelSEED rxn10990 (BC10_new; Cytochromebc1complex-complexIII): 2 H+ [inside] + 2 Cytochrome c3+ [inside] + Menaquinol6 [inside] = 4 H+ [outside] + 2 Cytochrome c2+ [inside] + Menaquinone6 [inside]
